A KEGG ortholog group

[Pathways]
* Measles (map05162)

[Functional classification]
* KEGG Orthology (KO) > Brite Hierarchies > Protein families: genetic information processing > Translation factors
* KEGG Orthology (KO) > Brite Hierarchies > Protein families: signaling and cellular processes > Exosome
* Translation factors > Eukaryotic type > Initiation factors > eIF-3
* Exosome > Exosomal proteins > Exosomal proteins of colorectal cancer cells

The ortholog described above: translation initiation factor 3 subunit H
KEGG ortholog K03247
Symbol: EIF3H

[Genes in model organisms]
* Homo sapiens (human): EIF3H
* Mus musculus (house mouse): Eif3h
* Drosophila melanogaster (fruit fly): eIF3h
* Caenorhabditis elegans (nematode): eif-3.H
* Arabidopsis thaliana (thale cress): TIF3H1
* Rattus norvegicus (rat): Eif3h
* Danio rerio (zebrafish): eif3ha, eif3hb
* Schizosaccharomyces pombe (fission yeast): tif308
* Oryza sativa japonica (Japanese rice): 4335611

[Cross-references]
* GO: 0003743

[References]
* Hershey JW et al. Conservation and diversity in the structure of translation initiation factor EIF3 from humans and yeast. Biochimie 78:903-7 (1996) PMID:9150866
* Asano K et al. Structure of cDNAs encoding human eukaryotic initiation factor 3 subunits. Possible roles in RNA binding and macromolecular assembly. J Biol Chem 272:27042-52 (1997) PMID:9341143
